Peptides identified in digested adzuki bean B‐vignin (adzuki bean 7S) and soybean B‐conglycinin (soybean 7S) on glucose uptake, insulin signaling, and lipogenic pathways
Peptides From Adzuki Bean and Soybean Improved Insulin‐AKT Signaling‐Related Pathways in Healthy and Insulin‐Resistant States in Human Liver Cells. Shu Hang Kwan, et al. Mol Nutr Food Res. 2025 Oct 09;69(24). PMC12700049, F5

Proposed mechanism of peptides identified in digested adzuki bean β‐vignin (adzuki bean 7S) and soybean β‐conglycinin (soybean 7S) on glucose uptake, insulin signaling, and lipogenic pathways. DPP IV, dipeptidyl peptidase IV; IRS, insulin receptor substrate; p‐IRS, phosphorylated IRS; AKT, protein kinase B; p‐AKT, phosphorylated AKT; Glut 2, glucose transporter type 2; AMPK, AMP‐activated protein kinase; p‐AMPK, phosphorylated AMPK; ACCα, acetyl‐CoA carboxylase α

Text mining of the figure suggests these Homo sapiens genes: IARS1, IRS1, IRS2, IRS4, BEAN1, DPP4, FAP, DSPP, DPP7, PRKAA1, PRKAA2, PRKAB1, PRKAB2, PRKAG1, PRKAG2, PRKAG3, AKT1, AKT2, AKT3, SLC2A2, SLC2A1, ACACA, GPR3
